Text mining of the figure suggests these Homo sapiens genes: IL32, IFNB1, IL24, IL25

Paper: PMC4266326
Pathway figure: Comprehensive analysis of the transcriptional response of human decidual cells to lipopolysaccharide stimulation
